# ArgR regulon

Organism: Bifidobacterium longum subsp. infantis ATCC 15697
Source: RegPrecise 3
Regulator type: Transcription factor
Regulation mode: repressor (activator)
Size: 11 genes in 3 operons
Method: comparative genomics reconstruction; positions are relative to the first gene's start codon

Regulated operons:
Operon argG-argH
  Sites: GTGCATAAATATACAG at -72 (score 5.6); CTGTATATACTTGCAT at -52 (score 4.4)
  argG (Blon_1875): Argininosuccinate synthase (EC 6.3.4.5)
  argH (Blon_1874): Argininosuccinate lyase (EC 4.3.2.1)
Operon argC-argJ-argB-argD-argF-argR
  Site: CTGCATAAATATGCAA at -66 (score 5.8)
  argC (Blon_1881): N-acetyl-gamma-glutamyl-phosphate reductase (EC 1.2.1.38)
  argJ (Blon_1880): Glutamate N-acetyltransferase (EC 2.3.1.35) / N-acetylglutamate synthase (EC 2.3.1.1)
  argB (Blon_1879): Acetylglutamate kinase (EC 2.7.2.8)
  argD (Blon_1878): Acetylornithine aminotransferase (EC 2.6.1.11) / N-succinyl-L,L-diaminopimelate aminotransferase (EC 2.6.1.17)
  argF (Blon_1877): Ornithine carbamoyltransferase (EC 2.1.3.3)
  argR (Blon_1876): Arginine metabolism transcriptional regulator ArgR, ArgR family
Operon artX-artY-artZ
  Sites: TTGTATATGTATGCAC at -87 (score 5.3); GTGTATAAATATGCTT at -67 (score 5.1)
  artX (Blon_2021): Predicted arginine ABC transporter, substrate-binding protein
  artY (Blon_2020): Predicted arginine ABC transporter, permease protein
  artZ (Blon_2019): Predicted arginine ABC transporter, ATP-binding protein

Biological process: Arginine biosynthesis
Effector: Arginine
Regulator family: ArgR
Regulator locus tag: Blon_1876
Regulog: ArgR - Bifidobacteriaceae
